pathway: Experimental Subsystems (part 2 of 2)

ModelSEED model template for microbial. Each reaction is followed by the functional roles that bring it into a model.

Palmitoyl-CoA + 1-hexadecanoyl-sn-glycerol 3-phosphate => CoA + 1,2-dihexadecanoyl-sn-glycerol 3-phosphate (rxn10211; conditional)
  requires: 1-acyl-sn-glycerol-3-phosphate acyltransferase (EC 2.3.1.51)
24 CDPglycerol + Diglucosyl-1,2 dipalmitoylglycerol <=> 24 CMP + 24 H+ + Palmitoyllipoteichoic acid (n=24), linked, unsubstituted (rxn10289; conditional)
  requires: CDP-glycerol:poly(glycerophosphate) glycerophosphotransferase (EC 2.7.8.12)
24 UDP-N-acetylglucosamine + Palmitoyllipoteichoic acid (n=24), linked, unsubstituted <=> 24 UDP + 24 H+ + Palmitoyllipoteichoic acid (n=24), linked, N-acetyl-D-glucosamine (rxn10307; conditional)
  requires: Undecaprenyl-phosphate N-acetylglucosaminyl 1-phosphate transferase (EC 2.7.8.-)
24 CDPglycerol + Diglucosyl-1,2 dimyristoylglycerol <=> 24 CMP + 24 H+ + Myristoyllipoteichoic acid (n=24), linked, unsubstituted (rxn10290; conditional)
  requires: CDP-glycerol:poly(glycerophosphate) glycerophosphotransferase (EC 2.7.8.12)
24 UDP-N-acetylglucosamine + Myristoyllipoteichoic acid (n=24), linked, unsubstituted <=> 24 UDP + 24 H+ + Myristoyllipoteichoic acid (n=24), linked, N-acetyl-D-glucosamine (rxn10308; conditional)
  requires: Undecaprenyl-phosphate N-acetylglucosaminyl 1-phosphate transferase (EC 2.7.8.-)
24 CDPglycerol + Diglucosyl-1,2 distearoylglycerol <=> 24 CMP + 24 H+ + Stearoyllipoteichoic acid (n=24), linked, unsubstituted (rxn10291; conditional)
  requires: CDP-glycerol:poly(glycerophosphate) glycerophosphotransferase (EC 2.7.8.12)
24 UDP-N-acetylglucosamine + Stearoyllipoteichoic acid (n=24), linked, unsubstituted <=> 24 UDP + 24 H+ + Stearoyllipoteichoic acid (n=24), linked, N-acetyl-D-glucosamine (rxn10309; conditional)
  requires: Undecaprenyl-phosphate N-acetylglucosaminyl 1-phosphate transferase (EC 2.7.8.-)
24 CDPglycerol + Diglucosyl-1,2 diisoheptadecanoylglycerol <=> 24 CMP + 24 H+ + Isoheptadecanoyllipoteichoic acid (n=24), linked, unsubstituted (rxn10292; conditional)
  requires: CDP-glycerol:poly(glycerophosphate) glycerophosphotransferase (EC 2.7.8.12)
24 UDP-N-acetylglucosamine + Isoheptadecanoyllipoteichoic acid (n=24), linked, unsubstituted <=> 24 UDP + 24 H+ + Isoheptadecanoyllipoteichoic acid (n=24), linked, N-acetyl-D-glucosamine (rxn10310; conditional)
  requires: Undecaprenyl-phosphate N-acetylglucosaminyl 1-phosphate transferase (EC 2.7.8.-)
24 CDPglycerol + Diglucosyl-1,2 dianteisoheptadecanoylglycerol <=> 24 CMP + 24 H+ + Anteisoheptadecanoyllipoteichoic acid (n=24), linked, unsubstituted (rxn10293; conditional)
  requires: CDP-glycerol:poly(glycerophosphate) glycerophosphotransferase (EC 2.7.8.12)
24 UDP-N-acetylglucosamine + Anteisoheptadecanoyllipoteichoic acid (n=24), linked, unsubstituted <=> 24 UDP + 24 H+ + Anteisoheptadecanoyllipoteichoic acid (n=24), linked, N-acetyl-D-glucosamine (rxn10311; conditional)
  requires: Undecaprenyl-phosphate N-acetylglucosaminyl 1-phosphate transferase (EC 2.7.8.-)
24 CDPglycerol + Diglucosyl-1,2 diisotetradecanoylglycerol <=> 24 CMP + 24 H+ + Isotetradecanoyllipoteichoic acid (n=24), linked, unsubstituted (rxn10294; conditional)
  requires: CDP-glycerol:poly(glycerophosphate) glycerophosphotransferase (EC 2.7.8.12)
24 UDP-N-acetylglucosamine + Isotetradecanoyllipoteichoic acid (n=24), linked, unsubstituted <=> 24 UDP + 24 H+ + Isotetradecanoyllipoteichoic acid (n=24), linked, N-acetyl-D-glucosamine (rxn10312; conditional)
  requires: Undecaprenyl-phosphate N-acetylglucosaminyl 1-phosphate transferase (EC 2.7.8.-)
24 CDPglycerol + Diglucosyl-1,2 diisopentadecanoylglycerol <=> 24 CMP + 24 H+ + Isopentadecanoyllipoteichoic acid (n=24), linked, unsubstituted (rxn10295; conditional)
  requires: CDP-glycerol:poly(glycerophosphate) glycerophosphotransferase (EC 2.7.8.12)
24 UDP-N-acetylglucosamine + Isopentadecanoyllipoteichoic acid (n=24), linked, unsubstituted <=> 24 UDP + 24 H+ + Isopentadecanoyllipoteichoic acid (n=24), linked, N-acetyl-D-glucosamine (rxn10313; conditional)
  requires: Undecaprenyl-phosphate N-acetylglucosaminyl 1-phosphate transferase (EC 2.7.8.-)
24 CDPglycerol + Diglucosyl-1,2 dianteisopentadecanoylglycerol <=> 24 CMP + 24 H+ + Anteisopentadecanoyllipoteichoic acid (n=24), linked, unsubstituted (rxn10296; conditional)
  requires: CDP-glycerol:poly(glycerophosphate) glycerophosphotransferase (EC 2.7.8.12)
24 UDP-N-acetylglucosamine + Anteisopentadecanoyllipoteichoic acid (n=24), linked, unsubstituted <=> 24 UDP + 24 H+ + Anteisopentadecanoyllipoteichoic acid (n=24), linked, N-acetyl-D-glucosamine (rxn10314; conditional)
  requires: Undecaprenyl-phosphate N-acetylglucosaminyl 1-phosphate transferase (EC 2.7.8.-)
24 CDPglycerol + Diglucosyl-1,2 diisohexadecanoylglycerol <=> 24 CMP + 24 H+ + Isohexadecanoyllipoteichoic acid (n=24), linked, unsubstituted (rxn10297; conditional)
  requires: CDP-glycerol:poly(glycerophosphate) glycerophosphotransferase (EC 2.7.8.12)
24 UDP-N-acetylglucosamine + Isohexadecanoyllipoteichoic acid (n=24), linked, unsubstituted <=> 24 UDP + 24 H+ + Isohexadecanoyllipoteichoic acid (n=24), linked, N-acetyl-D-glucosamine (rxn10315; conditional)
  requires: Undecaprenyl-phosphate N-acetylglucosaminyl 1-phosphate transferase (EC 2.7.8.-)
NAD + 6-Phospho-D-gluconate <=> NADH + CO2 + D-Ribulose5-phosphate (rxn11040; conditional)
  requires: 6-phosphogluconate dehydrogenase, decarboxylating (EC 1.1.1.44)
S-Adenosyl-L-methionine + Tetrahydropteroyltri-L-glutamate => S-Adenosyl-homocysteine + H+ + 5-Methyltetrahydropteroyltri-L-glutamate (rxn11944; conditional)
  requires: 5-methyltetrahydropteroyltriglutamate--homocysteine methyltransferase (EC 2.1.1.14)
H2O + ala-L-asp-L <=> L-Alanine + L-Aspartate (rxn12633; conditional)
  requires: Methionine aminopeptidase (EC 3.4.11.18) OR Cytosol aminopeptidase PepA (EC 3.4.11.1) OR Aminopeptidase YpdF (MP-, MA-, MS-, AP-, NP- specific) OR Membrane alanine aminopeptidase N (EC 3.4.11.2) OR Aminoacyl-histidine dipeptidase (Peptidase D) (EC 3.4.13.3) OR Isoaspartyl aminopeptidase (EC 3.4.19.5) OR Peptidase B (EC 3.4.11.23) OR Asp-X dipeptidase
L-Alanine [outside] + Na+ [outside] <=> L-Alanine [inside] + Na+ [inside] (rxn05215; conditional)
  requires: sodium/alanine symporter family protein
H+ [inside] + Na+ [outside] <=> H+ [outside] + Na+ [inside] (rxn05209; conditional)
  requires: Na(+) H(+) antiporter subunit G (TC 2.A.63.1.3) OR sodium/hydrogen exchanger family protein OR (Na(+) H(+) antiporter subunit E (TC 2.A.63.1.2) AND Na(+) H(+) antiporter subunit G (TC 2.A.63.1.2) AND Na(+) H(+) antiporter subunit F (TC 2.A.63.1.2) AND Na(+) H(+) antiporter subunit D (TC 2.A.63.1.2) AND Na(+) H(+) antiporter subunit C (TC 2.A.63.1.2) AND Na(+) H(+) antiporter subunit A (TC 2.A.63.1.2) AND Na(+) H(+) antiporter subunit B (TC 2.A.63.1.2)) OR Na(+) H(+) antiporter subunit F (TC 2.A.63.1.3) OR Na(+) H(+) antiporter subunit A (TC 2.A.63.1.3) OR Na(+) H(+) antiporter subunit B (TC 2.A.63.1.3) OR NA+/H+ antiporter NapA OR Na+/H+ antiporter NhaA type OR Na(+) H(+) antiporter subunit C (TC 2.A.63.1.3) OR Na+/H+ antiporter OR (Na+/H+ antiporter NhaC AND Na+/H+ antiporter) OR Na(+) H(+) antiporter subunit D (TC 2.A.63.1.3) OR Na(+) H(+) antiporter subunit E (TC 2.A.63.1.3)
L-Glutamate [outside] + Na+ [outside] <=> L-Glutamate [inside] + Na+ [inside] (rxn05298; conditional)
  requires: Sodium/glutamate symport protein OR Proton/sodium-glutamate symport protein OR Sodium/glutamate symporter
L-Glutamate + H+ + L-3-Cyanoalanine => H2O + CO2 + gamma-Glutamyl-3-aminopropiononitrile (rxn02792; conditional)
  requires: Gamma-glutamyltranspeptidase (EC 2.3.2.2)
H2O + gly-glu-L <=> L-Glutamate + Glycine (rxn12634; conditional)
  requires: Methionine aminopeptidase (EC 3.4.11.18) OR Cytosol aminopeptidase PepA (EC 3.4.11.1) OR Aminopeptidase YpdF (MP-, MA-, MS-, AP-, NP- specific) OR Membrane alanine aminopeptidase N (EC 3.4.11.2) OR Aminoacyl-histidine dipeptidase (Peptidase D) (EC 3.4.13.3) OR Isoaspartyl aminopeptidase (EC 3.4.19.5) OR Peptidase B (EC 3.4.11.23) OR Asp-X dipeptidase
H2O + Gly-Met <=> Glycine + L-Methionine (rxn12635; conditional)
  requires: Methionine aminopeptidase (EC 3.4.11.18) OR Cytosol aminopeptidase PepA (EC 3.4.11.1) OR Aminopeptidase YpdF (MP-, MA-, MS-, AP-, NP- specific) OR Membrane alanine aminopeptidase N (EC 3.4.11.2) OR Aminoacyl-histidine dipeptidase (Peptidase D) (EC 3.4.13.3) OR Isoaspartyl aminopeptidase (EC 3.4.19.5) OR Peptidase B (EC 3.4.11.23) OR Asp-X dipeptidase
H2O + H+ + met-L-ala-L <=> L-Alanine + L-Methionine (rxn12636; conditional)
  requires: Methionine aminopeptidase (EC 3.4.11.18) OR Cytosol aminopeptidase PepA (EC 3.4.11.1) OR Aminopeptidase YpdF (MP-, MA-, MS-, AP-, NP- specific) OR Membrane alanine aminopeptidase N (EC 3.4.11.2) OR Aminoacyl-histidine dipeptidase (Peptidase D) (EC 3.4.13.3) OR Isoaspartyl aminopeptidase (EC 3.4.19.5) OR Peptidase B (EC 3.4.11.23) OR Asp-X dipeptidase
H2O + L-alanylglycine <=> Glycine + L-Alanine (rxn12641; conditional)
  requires: Methionine aminopeptidase (EC 3.4.11.18) OR Cytosol aminopeptidase PepA (EC 3.4.11.1) OR Aminopeptidase YpdF (MP-, MA-, MS-, AP-, NP- specific) OR Membrane alanine aminopeptidase N (EC 3.4.11.2) OR Aminoacyl-histidine dipeptidase (Peptidase D) (EC 3.4.13.3) OR Isoaspartyl aminopeptidase (EC 3.4.19.5) OR Peptidase B (EC 3.4.11.23) OR Asp-X dipeptidase
H2O + Ala-His <=> L-Alanine + H+ + L-Histidine (rxn12642; conditional)
  requires: Methionine aminopeptidase (EC 3.4.11.18) OR Cytosol aminopeptidase PepA (EC 3.4.11.1) OR Aminopeptidase YpdF (MP-, MA-, MS-, AP-, NP- specific) OR Membrane alanine aminopeptidase N (EC 3.4.11.2) OR Aminoacyl-histidine dipeptidase (Peptidase D) (EC 3.4.13.3) OR Isoaspartyl aminopeptidase (EC 3.4.19.5) OR Peptidase B (EC 3.4.11.23) OR Asp-X dipeptidase
H2O + gly-asp-L <=> Glycine + L-Aspartate (rxn12637; conditional)
  requires: Methionine aminopeptidase (EC 3.4.11.18) OR Cytosol aminopeptidase PepA (EC 3.4.11.1) OR Aminopeptidase YpdF (MP-, MA-, MS-, AP-, NP- specific) OR Membrane alanine aminopeptidase N (EC 3.4.11.2) OR Aminoacyl-histidine dipeptidase (Peptidase D) (EC 3.4.13.3) OR Isoaspartyl aminopeptidase (EC 3.4.19.5) OR Peptidase B (EC 3.4.11.23) OR Asp-X dipeptidase
L-Aspartate [outside] + H+ [outside] <=> L-Aspartate [inside] + H+ [inside] (rxn05217; conditional)
  requires: (Proton/aspartate symport protein AND Anaerobic C4-dicarboxylate transporter DcuB) OR Glutamate-aspartate carrier protein
H2O + gly-pro-L => Glycine + L-Proline (rxn12638; conditional)
  requires: Methionine aminopeptidase (EC 3.4.11.18) OR Cytosol aminopeptidase PepA (EC 3.4.11.1) OR Aminopeptidase YpdF (MP-, MA-, MS-, AP-, NP- specific) OR Membrane alanine aminopeptidase N (EC 3.4.11.2) OR Aminoacyl-histidine dipeptidase (Peptidase D) (EC 3.4.13.3) OR Isoaspartyl aminopeptidase (EC 3.4.19.5) OR Peptidase B (EC 3.4.11.23) OR Asp-X dipeptidase
H2O + Ala-Gln <=> L-Alanine + L-Glutamine (rxn12639; conditional)
  requires: Methionine aminopeptidase (EC 3.4.11.18) OR Cytosol aminopeptidase PepA (EC 3.4.11.1) OR Aminopeptidase YpdF (MP-, MA-, MS-, AP-, NP- specific) OR Membrane alanine aminopeptidase N (EC 3.4.11.2) OR Aminoacyl-histidine dipeptidase (Peptidase D) (EC 3.4.13.3) OR Isoaspartyl aminopeptidase (EC 3.4.19.5) OR Peptidase B (EC 3.4.11.23) OR Asp-X dipeptidase
H2O + ala-L-glu-L <=> L-Glutamate + L-Alanine (rxn12640; conditional)
  requires: Methionine aminopeptidase (EC 3.4.11.18) OR Cytosol aminopeptidase PepA (EC 3.4.11.1) OR Aminopeptidase YpdF (MP-, MA-, MS-, AP-, NP- specific) OR Membrane alanine aminopeptidase N (EC 3.4.11.2) OR Aminoacyl-histidine dipeptidase (Peptidase D) (EC 3.4.13.3) OR Isoaspartyl aminopeptidase (EC 3.4.19.5) OR Peptidase B (EC 3.4.11.23) OR Asp-X dipeptidase
H2O + Ala-Leu => L-Alanine + L-Leucine (rxn12643; conditional)
  requires: Methionine aminopeptidase (EC 3.4.11.18) OR Cytosol aminopeptidase PepA (EC 3.4.11.1) OR Aminopeptidase YpdF (MP-, MA-, MS-, AP-, NP- specific) OR Membrane alanine aminopeptidase N (EC 3.4.11.2) OR Aminoacyl-histidine dipeptidase (Peptidase D) (EC 3.4.13.3) OR Isoaspartyl aminopeptidase (EC 3.4.19.5) OR Peptidase B (EC 3.4.11.23) OR Asp-X dipeptidase
H+ [outside] + L-Leucine [outside] <=> H+ [inside] + L-Leucine [inside] (rxn05243; conditional)
  requires: Branched-chain amino acid transport system carrier protein OR branched-chain amino acid transport
H2O + ala-L-Thr-L <=> L-Alanine + L-Threonine (rxn12644; conditional)
  requires: Methionine aminopeptidase (EC 3.4.11.18) OR Cytosol aminopeptidase PepA (EC 3.4.11.1) OR Aminopeptidase YpdF (MP-, MA-, MS-, AP-, NP- specific) OR Membrane alanine aminopeptidase N (EC 3.4.11.2) OR Aminoacyl-histidine dipeptidase (Peptidase D) (EC 3.4.13.3) OR Isoaspartyl aminopeptidase (EC 3.4.19.5) OR Peptidase B (EC 3.4.11.23) OR Asp-X dipeptidase
H2O + gly-asn-L <=> Glycine + L-Asparagine (rxn12645; conditional)
  requires: Methionine aminopeptidase (EC 3.4.11.18) OR Cytosol aminopeptidase PepA (EC 3.4.11.1) OR Aminopeptidase YpdF (MP-, MA-, MS-, AP-, NP- specific) OR Membrane alanine aminopeptidase N (EC 3.4.11.2) OR Aminoacyl-histidine dipeptidase (Peptidase D) (EC 3.4.13.3) OR Isoaspartyl aminopeptidase (EC 3.4.19.5) OR Peptidase B (EC 3.4.11.23) OR Asp-X dipeptidase
H+ [outside] + L-Asparagine [outside] <=> H+ [inside] + L-Asparagine [inside] (rxn05508; conditional)
  requires: Anaerobic C4-dicarboxylate transporter DcuB
H2O + Gly-Gln <=> Glycine + L-Glutamine (rxn12646; conditional)
  requires: Methionine aminopeptidase (EC 3.4.11.18) OR Cytosol aminopeptidase PepA (EC 3.4.11.1) OR Aminopeptidase YpdF (MP-, MA-, MS-, AP-, NP- specific) OR Membrane alanine aminopeptidase N (EC 3.4.11.2) OR Aminoacyl-histidine dipeptidase (Peptidase D) (EC 3.4.13.3) OR Isoaspartyl aminopeptidase (EC 3.4.19.5) OR Peptidase B (EC 3.4.11.23) OR Asp-X dipeptidase
H2O + Gly-Cys <=> Glycine + L-Cysteine (rxn12844; conditional)
  requires: Methionine aminopeptidase (EC 3.4.11.18) OR Cytosol aminopeptidase PepA (EC 3.4.11.1) OR Aminopeptidase YpdF (MP-, MA-, MS-, AP-, NP- specific) OR Membrane alanine aminopeptidase N (EC 3.4.11.2) OR Aminoacyl-histidine dipeptidase (Peptidase D) (EC 3.4.13.3) OR Isoaspartyl aminopeptidase (EC 3.4.19.5) OR Peptidase B (EC 3.4.11.23) OR Asp-X dipeptidase
Succinate + H+ + Cystathionine <=> L-Cysteine + O-Succinyl-L-homoserine (rxn01816; conditional)
  requires: Cystathionine gamma-synthase (EC 2.5.1.48)
H2O + Gly-Leu <=> Glycine + L-Leucine (rxn12845; conditional)
  requires: Methionine aminopeptidase (EC 3.4.11.18) OR Cytosol aminopeptidase PepA (EC 3.4.11.1) OR Aminopeptidase YpdF (MP-, MA-, MS-, AP-, NP- specific) OR Membrane alanine aminopeptidase N (EC 3.4.11.2) OR Aminoacyl-histidine dipeptidase (Peptidase D) (EC 3.4.13.3) OR Isoaspartyl aminopeptidase (EC 3.4.19.5) OR Peptidase B (EC 3.4.11.23) OR Asp-X dipeptidase
H2O + Gly-Phe <=> Glycine + L-Phenylalanine (rxn12846; conditional)
  requires: Methionine aminopeptidase (EC 3.4.11.18) OR Cytosol aminopeptidase PepA (EC 3.4.11.1) OR Aminopeptidase YpdF (MP-, MA-, MS-, AP-, NP- specific) OR Membrane alanine aminopeptidase N (EC 3.4.11.2) OR Aminoacyl-histidine dipeptidase (Peptidase D) (EC 3.4.13.3) OR Isoaspartyl aminopeptidase (EC 3.4.19.5) OR Peptidase B (EC 3.4.11.23) OR Asp-X dipeptidase
H2O + Gly-Tyr <=> Glycine + L-Tyrosine (rxn12847; conditional)
  requires: Methionine aminopeptidase (EC 3.4.11.18) OR Cytosol aminopeptidase PepA (EC 3.4.11.1) OR Aminopeptidase YpdF (MP-, MA-, MS-, AP-, NP- specific) OR Membrane alanine aminopeptidase N (EC 3.4.11.2) OR Aminoacyl-histidine dipeptidase (Peptidase D) (EC 3.4.13.3) OR Isoaspartyl aminopeptidase (EC 3.4.19.5) OR Peptidase B (EC 3.4.11.23) OR Asp-X dipeptidase
ATP + L-Tyrosine + L-Cysteine + 1-deoxy-D-xylulose5-phosphate => H2O + CO2 + PPi + AMP + L-Alanine + H+ + 4-Methyl-5--2-phosphoethyl-thiazole + 4-Hydroxy-benzylalcohol (rxn09310; conditional)
  requires: Thiazole biosynthesis protein ThiH AND Sulfur carrier protein adenylyltransferase ThiF AND Sulfur carrier protein ThiS AND Thiazole biosynthesis protein ThiG AND Thiamine biosynthesis protein thiI AND Cysteine desulfurase (EC 2.8.1.7)
(nothing) => Protein biosynthesis (rxn13782; conditional)
  requires: Prolyl-tRNA synthetase (EC 6.1.1.15) AND Histidyl-tRNA synthetase (EC 6.1.1.21) AND Lysyl-tRNA synthetase (class II) (EC 6.1.1.6) AND Methionyl-tRNA synthetase (EC 6.1.1.10) AND Glycyl-tRNA synthetase beta chain (EC 6.1.1.14) AND SSU ribosomal protein S18p AND Cysteinyl-tRNA synthetase (EC 6.1.1.16) AND LSU ribosomal protein L10p (P0) AND LSU ribosomal protein L2p (L8e) AND LSU ribosomal protein L27p AND LSU ribosomal protein L30p (L7e) AND LSU ribosomal protein L18p (L5e) AND SSU ribosomal protein S2p (SAe) AND SSU ribosomal protein S21p AND SSU ribosomal protein S14p (S29e) AND LSU ribosomal protein L20p AND Threonyl-tRNA synthetase (EC 6.1.1.3) AND SSU ribosomal protein S13p (S18e) AND SSU ribosomal protein S9p (S16e) AND Aspartyl-tRNA synthetase (EC 6.1.1.12) AND LSU ribosomal protein L16p (L10e) AND LSU ribosomal protein L32p AND LSU ribosomal protein L35p AND SSU ribosomal protein S19p (S15e) AND SSU ribosomal protein S10p (S20e) AND Aspartyl-tRNA(Asn) amidotransferase subunit A (EC 6.3.5.6) AND LSU ribosomal protein L13p (L13Ae) AND LSU ribosomal protein L3p (L3e) AND Valyl-tRNA synthetase (EC 6.1.1.9) AND Tyrosyl-tRNA synthetase (EC 6.1.1.1) AND Arginyl-tRNA synthetase (EC 6.1.1.19) AND LSU ribosomal protein L14p (L23e) AND Aspartyl-tRNA(Asn) amidotransferase subunit B (EC 6.3.5.6) AND LSU ribosomal protein L34p AND LSU ribosomal protein L9p AND Tryptophanyl-tRNA synthetase (EC 6.1.1.2) AND LSU ribosomal protein L23p (L23Ae) AND Aspartyl-tRNA(Asn) amidotransferase subunit C (EC 6.3.5.6) AND LSU ribosomal protein L5p (L11e) AND Isoleucyl-tRNA synthetase (EC 6.1.1.5) AND LSU ribosomal protein L15p (L27Ae) AND LSU ribosomal protein L19p AND LSU ribosomal protein L4p (L1e) AND LSU ribosomal protein L7/L12 (P1/P2) AND Leucyl-tRNA synthetase (EC 6.1.1.4) AND LSU ribosomal protein L33p AND Alanyl-tRNA synthetase (EC 6.1.1.7) AND SSU ribosomal protein S3p (S3e) AND Methionyl-tRNA formyltransferase (EC 2.1.2.9) AND SSU ribosomal protein S20p AND SSU ribosomal protein S17p (S11e) AND SSU ribosomal protein S16p AND LSU ribosomal protein L1p (L10Ae) AND LSU ribosomal protein L6p (L9e) AND tRNA(Ile)-lysidine synthetase AND Glycyl-tRNA synthetase alpha chain (EC 6.1.1.14) AND Asparaginyl-tRNA synthetase (EC 6.1.1.22) AND SSU ribosomal protein S8p (S15Ae) AND SSU ribosomal protein S6p AND LSU ribosomal protein L36p AND SSU ribosomal protein S7p (S5e) AND Phenylalanyl-tRNA synthetase beta chain (EC 6.1.1.20) AND SSU ribosomal protein S15p (S13e) AND SSU ribosomal protein S5p (S2e) AND LSU ribosomal protein L17p AND SSU ribosomal protein S4p (S9e) AND Glutamyl-tRNA synthetase (EC 6.1.1.17) AND LSU ribosomal protein L31p AND LSU ribosomal protein L28p AND SSU ribosomal protein S12p (S23e) AND Phenylalanyl-tRNA synthetase alpha chain (EC 6.1.1.20) AND SSU ribosomal protein S11p (S14e) AND LSU ribosomal protein L22p (L17e) AND Seryl-tRNA synthetase (EC 6.1.1.11) AND LSU ribosomal protein L29p (L35e) AND LSU ribosomal protein L21p AND LSU ribosomal protein L24p (L26e)
(nothing) => DNA replication (rxn13783; conditional)
  requires: DNA topoisomerase I (EC 5.99.1.2) AND Chromosomal replication initiator protein DnaA AND Replicative DNA helicase (EC 3.6.1.-) [SA14-24] AND DNA ligase (EC 6.5.1.2) AND Single-stranded DNA-binding protein AND ATP-dependent DNA ligase (EC 6.5.1.1) AND DNA polymerase III alpha subunit (EC 2.7.7.7) AND Helicase loader DnaI AND Segregation and condensation protein B AND Topoisomerase IV subunit A (EC 5.99.1.-) AND DNA gyrase subunit B (EC 5.99.1.3) AND DNA-binding protein HBsu AND DNA primase (EC 2.7.7.-) AND Helicase PriA essential for oriC/DnaA-independent DNA replication AND DNA polymerase III delta subunit (EC 2.7.7.7) AND DNA gyrase subunit A (EC 5.99.1.3) AND Segregation and condensation protein A AND ATP-dependent DNA helicase UvrD/PcrA AND DNA polymerase III beta subunit (EC 2.7.7.7) AND Chromosome partition protein smc AND DNA polymerase III delta prime subunit (EC 2.7.7.7) AND Topoisomerase IV subunit B (EC 5.99.1.-) AND DNA polymerase III subunits gamma and tau (EC 2.7.7.7)
(nothing) => RNA transcription (rxn13784; conditional)
  requires: DNA-directed RNA polymerase beta' subunit (EC 2.7.7.6) AND Ribonuclease P protein component (EC 3.1.26.5) AND Ribonuclease III (EC 3.1.26.3) AND RNA polymerase sigma factor RpoD AND Two-component sensor kinase SA14-24 AND tRNA nucleotidyltransferase (EC 2.7.7.21) (EC 2.7.7.25) AND DNA-directed RNA polymerase alpha subunit (EC 2.7.7.6) AND DNA-directed RNA polymerase beta subunit (EC 2.7.7.6) AND Transcription termination protein NusA AND tRNA (cytosine34-2'-O-)-methyltransferase (EC 2.1.1.-) AND Two-component response regulator SA14-24 AND tRNA (Guanine37-N1) -methyltransferase (EC 2.1.1.31) AND tRNA (5-methylaminomethyl-2-thiouridylate)-methyltransferase (EC 2.1.1.61)
H2O [inside] + ATP [inside] + Xylose [outside] => ADP [inside] + Phosphate [inside] + H+ [inside] + Xylose [inside] (rxn05167; conditional)
  requires: D-xylose transport ATP-binding protein XylG AND Xylose ABC transporter, periplasmic xylose-binding protein XylF AND Xylose ABC transporter, permease protein XylH
H+ [outside] + Xylose [outside] <=> H+ [inside] + Xylose [inside] (rxn05671; conditional)
  requires: Arabinose-proton symporter OR Xyloside transporter XynT OR (D-xylose proton-symporter XylT AND D-xylose proton-symporter XylE)
H2O [inside] + ATP [inside] + Ni2+ [outside] => ADP [inside] + Phosphate [inside] + H+ [inside] + Ni2+ [inside] (rxn05174; conditional)
  requires: HoxN/HupN/NixA family nickel/cobalt transporter
H+ [outside] + Guanosine [outside] <=> H+ [inside] + Guanosine [inside] (rxn05204; conditional)
  requires: Nucleoside permease nupG
H+ [outside] + Citrate [outside] <=> H+ [inside] + Citrate [inside] (rxn05211; conditional)
  requires: Citrate transporter
D-Glucose [outside] + H+ [inside] + D-Mannose [inside] <=> D-Glucose [inside] + H+ [outside] + D-Mannose [outside] (rxn05225; conditional)
  requires: Glucose/mannose:H+ symporter GlcP
D-Glucose [outside] + H+ [outside] <=> D-Glucose [inside] + H+ [inside] (rxn05573; conditional)
  requires: Glucose/mannose:H+ symporter GlcP OR Homolog of fucose/glucose/galactose permeases
H+ [outside] + L-Isoleucine [outside] <=> H+ [inside] + L-Isoleucine [inside] (rxn05244; conditional)
  requires: Branched-chain amino acid transport system carrier protein OR branched-chain amino acid transport
Phosphate [outside] + 3 Na+ [outside] <=> Phosphate [inside] + 3 Na+ [inside] (rxn05313; conditional)
  requires: Sodium-dependent phosphate transporter
H2O [inside] + ATP [inside] + Na+ [inside] => ADP [inside] + Phosphate [inside] + H+ [inside] + Na+ [outside] (rxn05622; conditional)
  requires: catalyses ATP-dependent electrogenic Na+ extrusion without mechanistically coupled H+ or K+ uptake
Ca2+ [inside] + H+ [outside] <=> Ca2+ [outside] + H+ [inside] (rxn05514; conditional)
  requires: Calcium/proton antiporter OR calcium/proton exchanger
H2O [inside] + ATP [inside] + Cd2+ [inside] => ADP [inside] + Phosphate [inside] + H+ [inside] + Cd2+ [outside] (rxn05516; conditional)
  requires: Lead, cadmium, zinc and mercury transporting ATPase (EC 3.6.3.3) (EC 3.6.3.5)
H+ [outside] + chromate [inside] <=> H+ [inside] + chromate [outside] (rxn05526; conditional)
  requires: Chromate transport protein
H+ [outside] + GABA [outside] <=> H+ [inside] + GABA [inside] (rxn05564; conditional)
  requires: gamma-aminobutyrate (GABA) permease
H+ [outside] + Galactose [outside] <=> H+ [inside] + Galactose [inside] (rxn05566; conditional)
  requires: Arabinose-proton symporter OR Homolog of fucose/glucose/galactose permeases OR Galactose-proton symport
H2O [inside] + ATP [inside] + LACT [outside] => ADP [inside] + Phosphate [inside] + H+ [inside] + LACT [inside] (rxn05598; conditional)
  requires: Predicted rhamnose oligosaccharide ABC transport system, permease component 2 AND Predicted rhamnose oligosaccharide ABC transport system, substrate-binding component AND Predicted rhamnose oligosaccharide ABC transport system, permease component
H+ [outside] + D-Mannose [outside] <=> H+ [inside] + D-Mannose [inside] (rxn05611; conditional)
  requires: Glucose/mannose:H+ symporter GlcP
H+ [outside] + L-Valine [outside] <=> H+ [inside] + L-Valine [inside] (rxn05669; conditional)
  requires: Branched-chain amino acid transport system carrier protein OR branched-chain amino acid transport
ATP + H2CO3 + Holo-[carboxylase] <=> ADP + Phosphate + H+ + Carboxybiotin-carboxyl-carrier protein (rxn06672; conditional)
  requires: Biotin-protein ligase (EC 6.3.4.15) AND Biotin carboxyl carrier protein of acetyl-CoA carboxylase AND Biotin operon repressor AND Biotin carboxylase of acetyl-CoA carboxylase (EC 6.3.4.14)
Acetyl-CoA + Carboxybiotin-carboxyl-carrier protein => Malonyl-CoA + Holo-[carboxylase] (rxn06673; conditional)
  requires: Acetyl-coenzyme A carboxyl transferase alpha chain (EC 6.4.1.2) AND Acetyl-coenzyme A carboxyl transferase beta chain (EC 6.4.1.2)
NAD + CoA + 2-Oxoglutarate <=> NADH + CO2 + Succinyl-CoA (rxn08094; conditional)
  requires: 2-oxoglutarate dehydrogenase E1 component (EC 1.2.4.2) OR Dihydrolipoamide dehydrogenase of 2-oxoglutarate dehydrogenase (EC 1.8.1.4) OR Dihydrolipoamide succinyltransferase component (E2) of 2-oxoglutarate dehydrogenase complex (EC 2.3.1.61)
L-Serine + CDP-1,2-didodecanoylglycerol => CMP + 2 H+ + phosphatidylserine didodecanoyl (rxn09205; conditional)
  requires: CDP-diacylglycerol--serine O-phosphatidyltransferase (EC 2.7.8.8)
L-Serine + CDP-1,2-ditetradecanoylglycerol => CMP + 2 H+ + phosphatidylserine ditetradecanoyl (rxn09206; conditional)
  requires: CDP-diacylglycerol--serine O-phosphatidyltransferase (EC 2.7.8.8)
L-Serine + CDP-1,2-ditetradec-7-enoylglycerol => CMP + 2 H+ + phosphatidylserine ditetradec-7-enoyl (rxn09207; conditional)
  requires: CDP-diacylglycerol--serine O-phosphatidyltransferase (EC 2.7.8.8)
L-Serine + CDP-1,2-dihexadecanoylglycerol => CMP + 2 H+ + phosphatidylserine dihexadecanoyl (rxn09208; conditional)
  requires: CDP-diacylglycerol--serine O-phosphatidyltransferase (EC 2.7.8.8)
L-Serine + CDP-1,2-dihexadec-9-enoylglycerol => CMP + 2 H+ + phosphatidylserine dihexadec-9-enoyl (rxn09209; conditional)
  requires: CDP-diacylglycerol--serine O-phosphatidyltransferase (EC 2.7.8.8)
L-Serine + CDP-1,2-dioctadecanoylglycerol => CMP + 2 H+ + phosphatidylserine dioctadecanoyl (rxn09210; conditional)
  requires: CDP-diacylglycerol--serine O-phosphatidyltransferase (EC 2.7.8.8)
L-Serine + CDP-1,2-dioctadec-11-enoylglycerol => CMP + 2 H+ + phosphatidylserine dioctadec-11-enoyl (rxn09211; conditional)
  requires: CDP-diacylglycerol--serine O-phosphatidyltransferase (EC 2.7.8.8)
2-Oxoglutarate [inside] + L-Malate [outside] <=> 2-Oxoglutarate [outside] + L-Malate [inside] (rxn09699; conditional)
  requires: 2-oxoglutarate/malate translocator-like protein
Glycerol-3-phosphate + CDP-1,2-diisoheptadecanoylglycerol <=> CMP + Diisoheptadecanoylphosphatidylglycerophosphate (rxn10259; conditional)
  requires: CDP-diacylglycerol--glycerol-3-phosphate 3-phosphatidyltransferase (EC 2.7.8.5)
Glycerol-3-phosphate + CDP-1,2-dianteisoheptadecanoylglycerol <=> CMP + Dianteisoheptadecanoylphosphatidylglycerophosphate (rxn10260; conditional)
  requires: CDP-diacylglycerol--glycerol-3-phosphate 3-phosphatidyltransferase (EC 2.7.8.5)
Glycerol-3-phosphate + CDP-1,2-diisotetradecanoylglycerol <=> CMP + Diisotetradecanoylphosphatidylglycerophosphate (rxn10261; conditional)
  requires: CDP-diacylglycerol--glycerol-3-phosphate 3-phosphatidyltransferase (EC 2.7.8.5)
Glycerol-3-phosphate + CDP-1,2-diisopentadecanoylglycerol <=> CMP + Diisopentadecanoylphosphatidylglycerophosphate (rxn10262; conditional)
  requires: CDP-diacylglycerol--glycerol-3-phosphate 3-phosphatidyltransferase (EC 2.7.8.5)
Glycerol-3-phosphate + CDP-1,2-dianteisopentadecanoylglycerol <=> CMP + Dianteisopentadecanoylphosphatidylglycerophosphate (rxn10263; conditional)
  requires: CDP-diacylglycerol--glycerol-3-phosphate 3-phosphatidyltransferase (EC 2.7.8.5)
Glycerol-3-phosphate + CDP-1,2-diisohexadecanoylglycerol <=> CMP + Diisohexadecanoylphosphatidylglycerophosphate (rxn10264; conditional)
  requires: CDP-diacylglycerol--glycerol-3-phosphate 3-phosphatidyltransferase (EC 2.7.8.5)
H2O [inside] + ATP [inside] + Pb [inside] => ADP [inside] + Phosphate [inside] + H+ [inside] + Pb [outside] (rxn10344; conditional)
  requires: Lead, cadmium, zinc and mercury transporting ATPase (EC 3.6.3.3) (EC 3.6.3.5)
H+ [outside] + Citrate-Mg [outside] <=> H+ [inside] + Citrate-Mg [inside] (rxn10855; conditional)
  requires: Magnesium citrate secondary transporter
NH3 [outside] + K+ [inside] <=> NH3 [inside] + K+ [outside] (rxn10868; conditional)
  requires: ammonium transporter family protein